PRR5 (Homo sapiens): relations recorded in PhosphoSitePlus

PRR5 has its phosphorylation controlled by CHEK1 [PMID 20071362, 21851590, 22115753, 22424773, 22496350, 23312004 and 3 more].